MNXR203412: reaction in the MetaNetX namespace

Reaction: glutarate (MNXM1021) + itaconyl-CoA (MNXM1104182) = glutaryl-CoA (MNXM1104451) + itaconate (MNXM1747)
Mass and charge balanced.
Compounds:
- glutarate (MNXM1021; chebi:30921), C5H6O4, charge -2, SMILES O=C([O-])CCCC(=O)[O-]
- itaconyl-CoA (MNXM1104182; chebi:57381), C26H35N7O19P3S, charge -5, SMILES C=C(CC(=O)SCCNC(=O)CCNC(=O)[C@H](O)C(C)(C)COP(=O)([O-])OP(=O)([O-])OC[C@H]1O[C@@H](N2C=NC3=C2N=CN=C3N)[C@H](O)[C@@H]1OP(=O)([O-])[O-])C(=O)[O-]
- glutaryl-CoA (MNXM1104451; chebi:57378), C26H37N7O19P3S, charge -5, SMILES CC(C)(COP(=O)([O-])OP(=O)([O-])OC[C@H]1O[C@@H](N2C=NC3=C2N=CN=C3N)[C@H](O)[C@@H]1OP(=O)([O-])[O-])[C@@H](O)C(=O)NCCC(=O)NCCSC(=O)CCCC(=O)[O-]
- itaconate (MNXM1747; chebi:17240), C5H4O4, charge -2, SMILES C=C(CC(=O)[O-])C(=O)[O-]

The same reaction in each source database:
- Rhea 81715: itaconate + glutaryl-CoA = itaconyl-CoA + glutarate
